MNXR114529: RXN-8162.c

Reaction: NADH + L-2-aminoadipate + H(+) = L-1-piperideine-6-carboxylate + NAD(+) + 2 H2O
Mass and charge balanced.
EC numbers: 1.2.1.31 (L-aminoadipate-semialdehyde dehydrogenase)

The same reaction in each source database:
- KEGG R11231: (S)-2,3,4,5-Tetrahydropyridine-2-carboxylate + NAD+ + 2 H2O <=> L-2-Aminoadipate + NADH + H+
- MetaCyc RXN-8162: 1-piperideine 6-carboxylate + NAD+ + 2 H2O => L-2-aminoadipate + NADH + H+
- Rhea 49476: L-1-piperideine-6-carboxylate + NAD(+) + 2 H2O = L-2-aminoadipate + NADH + H(+)
- ModelSEED rxn21161 (RXN-8162.c): 2 H2O + NAD + delta1-Piperideine-6-L-carboxylate = NADH + H+ + L-2-Aminoadipate
